Compound: Isodictamnine
KEGG compound C10697

## Properties
Formula: C12H9NO2
Exact mass: 199.0633
Mol weight: 199.20

## Classification
Phytochemical compounds > Alkaloids > Alkaloids derived from tryptophan and anthranilic acid > Quinoline alkaloids

## Cross-references
CAS: 484-74-2
PubChem: 12880
KNApSAcK: C00002174
NIKKAJI: J12.523G
